Curated chemical-gene interactions, Comparative Toxicogenomics Database
Organism: Homo sapiens

The compound results in increased expression of mRNA:
- TXNRD1 (PMID 15740016)

Interactions in context:
- the compound results in increased expression of and results in increased activity of TXNRD1 protein (PMID 15740016)
- Selenium promotes the reaction [the compound results in increased expression of and results in increased activity of TXNRD1 protein] (PMID 15740016)

Compound: iberin (MeSH C082585)
